Lipopolysaccharide biosynthesis in Salmonella paratyphi C (strain RKS4594)

Class: Bacterial outer membrane biogenesis

Member: Bifunctional polymyxin resistance protein ArnA, gene arnA (SPC_1412), UniProt C0Q069, EC 2.1.2.13, 1.1.1.305
  UDP-alpha-D-glucuronate + NAD(+) = UDP-beta-L-threo-pentopyranos-4-ulose + CO2 + NADH [RHEA:24702]
  UDP-4-amino-4-deoxy-beta-L-arabinose + (6R)-10-formyltetrahydrofolate = UDP-4-deoxy-4-formamido-beta-L-arabinose + (6S)-5,6,7,8-tetrahydrofolate + H(+) [RHEA:24706]
  Function: Bifunctional enzyme that catalyzes the oxidative decarboxylation of UDP-glucuronic acid (UDP-GlcUA) to UDP-4-keto-arabinose (UDP-Ara4O) and the addition of a formyl group to UDP-4-amino-4-deoxy-L-arabinose (UDP-L-Ara4N) to form UDP-L-4-formamido-arabinose (UDP-L-Ara4FN). The modified arabinose is attached to lipid A and is required for resistance to polymyxin and cationic antimicrobial peptides.
  Evidence for the pathway: by sequence model
Member: UDP-4-amino-4-deoxy-L-arabinose--oxoglutarate aminotransferase, gene arnB (SPC_1414), UniProt C0Q071, EC 2.6.1.87
  UDP-4-amino-4-deoxy-beta-L-arabinose + 2-oxoglutarate = UDP-beta-L-threo-pentopyranos-4-ulose + L-glutamate [RHEA:24710]
  Cofactors: pyridoxal 5'-phosphate
  Evidence for the pathway: by sequence model
Member: Undecaprenyl-phosphate 4-deoxy-4-formamido-L-arabinose transferase, gene arnC (SPC_1413), UniProt C0Q070, EC 2.4.2.53
  UDP-4-deoxy-4-formamido-beta-L-arabinose + di-trans,octa-cis-undecaprenyl phosphate = 4-deoxy-4-formamido-alpha-L-arabinopyranosyl di-trans,octa-cis-undecaprenyl phosphate + UDP [RHEA:27722]
  Location: Cell inner membrane; Multi-pass membrane protein
  Evidence for the pathway: by sequence model
Member: Probable 4-deoxy-4-formamido-L-arabinose-phosphoundecaprenol deformylase ArnD, gene arnD (SPC_1411), UniProt C0Q068, EC 3.5.1.n3
  4-deoxy-4-formamido-alpha-L-arabinopyranosyl di-trans,octa-cis-undecaprenyl phosphate + H2O = 4-amino-4-deoxy-alpha-L-arabinopyranosyl di-trans,octa-cis-undecaprenyl phosphate + formate [RHEA:27734]
  Function: Catalyzes the deformylation of 4-deoxy-4-formamido-L-arabinose-phosphoundecaprenol to 4-amino-4-deoxy-L-arabinose-phosphoundecaprenol. The modified arabinose is attached to lipid A and is required for resistance to polymyxin and cationic antimicrobial peptides.
  Evidence for the pathway: by sequence model
Member: Probable 4-amino-4-deoxy-L-arabinose-phosphoundecaprenol flippase subunit ArnE, gene arnE (SPC_1409), UniProt C0Q066
  Location: Cell inner membrane; Multi-pass membrane protein
  Function: Translocates 4-amino-4-deoxy-L-arabinose-phosphoundecaprenol (alpha-L-Ara4N-phosphoundecaprenol) from the cytoplasmic to the periplasmic side of the inner membrane.
  Evidence for the pathway: by sequence model
Member: Probable 4-amino-4-deoxy-L-arabinose-phosphoundecaprenol flippase subunit ArnF, gene arnF (SPC_1408), UniProt C0Q065
  Location: Cell inner membrane; Multi-pass membrane protein
  Function: Translocates 4-amino-4-deoxy-L-arabinose-phosphoundecaprenol (alpha-L-Ara4N-phosphoundecaprenol) from the cytoplasmic to the periplasmic side of the inner membrane.
  Evidence for the pathway: by sequence model
Member: 2-dehydro-3-deoxyphosphooctonate aldolase, gene kdsA (SPC_1959), UniProt C0Q363, EC 2.5.1.55
  D-arabinose 5-phosphate + phosphoenolpyruvate + H2O = 3-deoxy-alpha-D-manno-2-octulosonate-8-phosphate + phosphate [RHEA:14053]
  Location: Cytoplasm
  Evidence for the pathway: by sequence model
Member: 3-deoxy-manno-octulosonate cytidylyltransferase, gene kdsB (SPC_0989), UniProt C0PXV5, EC 2.7.7.38
  3-deoxy-alpha-D-manno-oct-2-ulosonate + CTP = CMP-3-deoxy-beta-D-manno-octulosonate + diphosphate [RHEA:23448]
  Location: Cytoplasm
  Function: Activates KDO (a required 8-carbon sugar) for incorporation into bacterial lipopolysaccharide in Gram-negative bacteria.
  Evidence for the pathway: by sequence model
